EDAR (ectodysplasin A receptor)
Signalling relations curated in SPIKE. Organism: Homo sapiens.

- Interacts with: MAP4K4 (IP) [PMID 11035039]; MAP3K14 (Y2H) [PMID 17145710]; EDA (Y2H) [PMID 11035039, 17145710]; TRAF3 (Y2H) [PMID 11035039, 17145710]